L-arabinose degradation via L-ribulose: steps and enzymes across species

Class: Carbohydrate degradation. Curated in 127 organisms.

Sub-pathway: D-xylulose 5-phosphate from L-arabinose (bacterial route)
Step 1 of 3:
- L-arabinose isomerase (EC 5.3.1.4), 111 proteins: beta-L-arabinopyranose = L-ribulose
- L-arabinose isomerase 1 (EC 5.3.1.4), 2 proteins: beta-L-arabinopyranose = L-ribulose
- L-arabinose isomerase 2 (EC 5.3.1.4), 2 proteins: beta-L-arabinopyranose = L-ribulose
Step 2 of 3:
- Ribulokinase (EC 2.7.1.16), 75 proteins: D-ribulose + ATP = D-ribulose 5-phosphate + ADP + H(+); L-ribulose + ATP = L-ribulose 5-phosphate + ADP + H(+)
- Ribulokinase 1 (EC 2.7.1.16), 1 protein: D-ribulose + ATP = D-ribulose 5-phosphate + ADP + H(+); L-ribulose + ATP = L-ribulose 5-phosphate + ADP + H(+)
- Ribulokinase 2 (EC 2.7.1.16), 1 protein: D-ribulose + ATP = D-ribulose 5-phosphate + ADP + H(+); L-ribulose + ATP = L-ribulose 5-phosphate + ADP + H(+)
Step 3 of 3:
- L-ribulose-5-phosphate 4-epimerase (EC 5.1.3.4), 4 proteins: L-ribulose 5-phosphate = D-xylulose 5-phosphate
- L-ribulose-5-phosphate 4-epimerase AraD (EC 5.1.3.4), 1 protein: L-ribulose 5-phosphate = D-xylulose 5-phosphate
